Compound: 3-alpha(S)-Strictosidine
KEGG compound C03470
Also called: Strictosidine

## Properties
- Formula: C27H34N2O9
- Exact mass: 530.2264
- Mol weight: 530.57

## Reactions
- 3-alpha(S)-Strictosidine + H2O <=> Tryptamine + Secologanin (R03738, EC 3.5.99.13)
- 3-alpha(S)-Strictosidine + H2O <=> Strictosidine aglycone + D-Glucose (R03820, EC 3.2.1.105)
- 3-alpha(S)-Strictosidine <=> Strictosamide (R08487)
- 3-alpha(S)-Strictosidine <=> Corynantheal (R08496)

## Pathways
- Indole alkaloid biosynthesis (map00901)
- Biosynthesis of various alkaloids (map00996)
- Biosynthesis of plant secondary metabolites (map01060)
- Biosynthesis of alkaloids derived from shikimate pathway (map01063)
- Metabolic pathways (map01100)
- Biosynthesis of secondary metabolites (map01110)

## Modules
- Geissoschizine biosynthesis, tryptophan => geissoschizine (M00981)

## Classification
- Phytochemical compounds > Alkaloids > Alkaloids derived from tryptophan and anthranilic acid > Indole alkaloids

## Cross-references
- CAS: 20824-29-7
- PubChem: 6287
- ChEBI: 17559
- KNApSAcK: C00029058
- J-GLOBAL: J15.956E
